TCERG1: pathway-derived functional interactions
Reactome functional interaction network. Organism: Homo sapiens.

- TCERG1 acts on [catalysis, same complex, shared input] ACIN1, BUD13, MFAP1, PNN, PRPF38A, RBMX2, RNPS1, SAP18, SNIP1, UBL5, WBP4, ZMAT2.
- TCERG1 acts on [catalysis, shared input] AQR, BCAS2, BUD31, CCDC12, CDC5L, CRNKL1, CTNNBL1, CWC15, CWC22, CWC27, DHX16, EIF4A3, GPKOW, HSPA8, ISY1, PLRG1, PPIE, PPIL1, PPIL2, PPIL3, PRCC, PRPF19, RBM22, RNF113A, SNW1, XAB2, ZNF830.
- TCERG1 acts on and is acted on by [catalysis, same complex, shared input] PQBP1, WBP11.
- TCERG1 is acted on by [catalysis, same complex, shared input] DDX5, DHX9, FUS, GTF2F1, GTF2F2, HNRNPA1, HNRNPA2B1, HNRNPA3, HNRNPC, HNRNPD, HNRNPF, HNRNPH1, HNRNPH2, HNRNPK, HNRNPL, HNRNPM, HNRNPR, HNRNPU, HTATSF1, NCBP1, NCBP2, PCBP1, PCBP2, POLR2A, POLR2B, POLR2C, POLR2D, POLR2E, POLR2F, POLR2G, POLR2H, POLR2I, POLR2J, POLR2K, POLR2L, PRPF40A, PTBP1, RBM10, RBM25, RBM39, RBMX, SNRNP70, SNRPA, SNRPB, SNRPC, SNRPD1, SNRPD2, SNRPD3, SNRPE, SNRPF, SNRPG, SRRM2, SRRT, SRSF1, SRSF10, SRSF11, SRSF12, SRSF2, SRSF3, SRSF4, SRSF5, SRSF6, SRSF7, SRSF8, SRSF9, SUGP1, TRA2B, U2AF1, U2AF1L4, U2AF2, YBX1.
- TCERG1 is acted on by [catalysis, shared input] LUC7L3, RBM7, SF1.
- TCERG1 is acted on by [expression control] FOS, MAX, NFYA, NFYB, PBX3, SP1, SP2.
- TCERG1 is functionally linked, without direction, to [same complex, shared input] ALYREF, CCAR1, CDC40, CHERP, DDX23, DDX39B, DDX42, DDX46, DHX15, DNAJC8, EFTUD2, IK, LSM2, LSM3, LSM4, LSM5, LSM6, LSM7, LSM8, MTREX, PHF5A, PPIH, PPP1R8, PRP4K, PRPF3, PRPF31, PRPF4, PRPF6, PRPF8, PUF60, RBM17, RBM42, RBM5, SART1, SF3A1, SF3A2, SF3A3, SF3B1, SF3B2, SF3B3, SF3B4, SF3B5, SF3B6, SMNDC1, SMU1, SNRNP200, SNRNP27, SNRNP40, SNRPA1, SNRPB2, SNRPN, SNU13, SRRM1, TXNL4A, U2SURP, USP39.